Possible Homo sapiens genes, matched automatically to the figure's text: MPC1, MPC2, CS, IDH3A, ACO2, IDH3B, MDH2, OGDH, SDHA, DLST, SUCLG1, SUCLA2, SUCLG2

Caption: TCA cycle is affected by oxaliplatin. E1 component of 2-oxoglutarate dehydrogenase complex (OGDH) enzyme (Ogdh) exhibited statistically significant downregulation. The remaining two subunits of this complex encoded by Dlst and Dld and other genes controlling the TCA cycle were not affected. The other enzymes of the TCA cycle remained unaffected by oxaliplatin. That includes citrate synthase (Cs) that converts acetyl-CoA from β-oxidation of FAs or from glycolysis to form citrate, aconitase isomerases (Aco1 and Aco2) that convert citrate to isocitrate, isocitrate dehydrogenases (Idh3b and Idh3g) that form 2-oxoglutaric acid, succinate coenzyme A ligase (Sucla2, Suclg1, Suclg2), succinate dehydrogenases (Sdha, Sdhb and Sdhc) that forms fumarate, fumarate hydratase 1 (Fh1) that produce malate, and mitochondrial malate dehydrogenases (Mdh1 and Mdh2) that form oxaloacetate. The pathway is derived from the KEGG database. Blue – upregulated genes, red downregulated genes, grey – not affected genes
Paper: Oxaliplatin-induced cardiotoxicity in mice is connected to the changes in energy metabolism in the heart tissue. Junwei Du, et al. bioRxiv. 2023 May 25;NA(NA). PMC10245950, F10
Pathway figure: TCA cycle is affected by oxaliplatin
